Organism: Nitratidesulfovibrio vulgaris (strain ATCC 29579 / DSM 644 / CCUG 34227 / NCIMB 8303 / VKM B-1760 / Hildenborough) (Desulfovibrio vulgaris)

Member: 2-dehydro-3-deoxyphosphooctonate aldolase, gene kdsA (DVU_1624), UniProt P61654, EC 2.5.1.55
  D-arabinose 5-phosphate + phosphoenolpyruvate + H2O = 3-deoxy-alpha-D-manno-2-octulosonate-8-phosphate + phosphate [RHEA:14053]
  Location: Cytoplasm
  Evidence for the pathway: by sequence model
Member: 3-deoxy-manno-octulosonate cytidylyltransferase, gene kdsB (DVU_3114), UniProt Q726J3, EC 2.7.7.38
  3-deoxy-alpha-D-manno-oct-2-ulosonate + CTP = CMP-3-deoxy-beta-D-manno-octulosonate + diphosphate [RHEA:23448]
  Location: Cytoplasm
  Function: Activates KDO (a required 8-carbon sugar) for incorporation into bacterial lipopolysaccharide in Gram-negative bacteria.
  Evidence for the pathway: by sequence model

Pathway: lipopolysaccharide biosynthesis (bacterial outer membrane biogenesis) in Nitratidesulfovibrio vulgaris (strain ATCC 29579 / DSM 644 / CCUG 34227 / NCIMB 8303 / VKM B-1760 / Hildenborough) (Desulfovibrio vulgaris).
